erbb4a (ZFIN:ZDB-GENE-030918-4)
Organism: Danio rerio
Type: Gene Ontology causal activity model

Annotated activities:
- erbb4a acts causally upstream of or within generation of neurons [mutant phenotype: PMID 26001123]